Text mining of the figure suggests these Homo sapiens genes: HES1, RAC1, CCK, GIP

Caption: The Math1 signalling pathway. (A) Low power section of adult mouse small intestine. Precursor cells (brown) are stained for cyclin PCNA (proliferating cell nuclear antigen); enterocytes (red) express intestinal alkaline phosphatase; goblet cells (blue) secrete mucins. The inset shows a high power image of small intestinal enterocytes and goblet cells. (B) Math1, a component of the Notch signalling pathway, influences intestinal epithelial cell fate decisions. In crypt progenitor stem cells that express high levels of Notch, the Hes1 transcription factor is switched on and expression of Math1 and of other “prosecretory” genes is blocked. The result is that the precursor cells become enterocytes. In cells expressing low amounts of Notch, levels of Delta are high, production of Hes1 is blocked, and Math1 expression is induced. Production of the Math1 helix-loop-helix transcription factor allows precursor cells to make a choice: whether to become goblet cells, Paneth cells, or enteroendocrine cells (Vi, villus; Cr, crypt) (A and B from van Den Brink and colleagues with permission). (C) Math1 is essential for secretory cells. Whether Math1 expressing cells descend directly from stem cells or an intermediate progenitor remains unknown. Sec, secretin; L, glucagon/peptide YY; CCK, cholecystokinin; SP, substance P; 5HT, serotonin; Som, somatostatin; GIP, gastric inhibitory peptide; Gas, gastrin (from Yang and colleagues with permission).
Paper: STEM CELL IN GASTROINTESTINAL STRUCTURE AND NEOPLASTIC DEVELOPMENT. M Brittan, et al. Gut. 2004 Jun;53(6):899-910. PMC1774081, F6
Pathway figure: Math1 signalling pathway
